Gluconeogenesis in Bacteroides fragilis (strain YCH46)

Class: Carbohydrate biosynthesis

Member: Fructose-1,6-bisphosphatase class 3, gene fbp (BF1819), UniProt Q64VB2, EC 3.1.3.11
  beta-D-fructose 1,6-bisphosphate + H2O = beta-D-fructose 6-phosphate + phosphate [RHEA:11064]
  Cofactors: Mn(2+)
  Evidence for the pathway: by sequence model
Member: Phosphoenolpyruvate carboxykinase (ATP), gene pckA (BF4446), UniProt Q64MV4, EC 4.1.1.49
  oxaloacetate + ATP = phosphoenolpyruvate + ADP + CO2 [RHEA:18617]
  Cofactors: Mn(2+)
  Location: Cytoplasm
  Evidence for the pathway: by sequence model
Member: Glucose-6-phosphate isomerase, gene pgi (BF3812), UniProt Q64PM7, EC 5.3.1.9
  alpha-D-glucose 6-phosphate = beta-D-fructose 6-phosphate [RHEA:11816]
  Location: Cytoplasm
  Function: Catalyzes the reversible isomerization of glucose-6-phosphate to fructose-6-phosphate.
  Evidence for the pathway: by sequence model
Member: Triosephosphate isomerase, gene tpiA (BF3956), UniProt Q64P83, EC 5.3.1.1
  D-glyceraldehyde 3-phosphate = dihydroxyacetone phosphate [RHEA:18585]
  Location: Cytoplasm
  Evidence for the pathway: by sequence model
